Thiol (cpd11622) in ModelSEED biochemistry

formula HRS, charge 0, mass 34.0; SMILES *S

Synonyms: -SH; Mercaptan; Mercaptogruppe; Merkaptan; Merkaptogruppe; Sulfhydrylgruppe; Thiolgruppe; a sulfhydryl group

KEGG C00145; MetaCyc Sulfhydryl-Groups; ChEBI 29256, 29917, 47908

Formed in:
- H2O + Thioglucoside <=> Thiol + Sugar (rxn05945, EC 3.2.1.147)
- H2O + Ubiquitin C-terminal thiolester <=> Thiol + Ubiquitin (rxn06163, EC 3.1.2.15)
- H2O + S-Alkyl-L-cysteine <=> NH3 + Pyruvate + Thiol (rxn49188)
- S-Alkyl-L-cysteine <=> Dehydroalanine + Thiol (rxn51642)
Consumed in:
- S-Adenosyl-L-methionine + Thiol <=> S-Adenosyl-homocysteine + H2S (rxn05943, EC 2.1.1.9)
- 3-phosphoadenylylsulfate + Thiol <=> Adenosine 3-5-bisphosphate + H+ + S-Alkyl thiosulfate (rxn05944, EC 2.8.2.16)
- Selenocysteine + Thiol <=> H2S + Se-Methylselenocysteine (rxn06815, EC 2.1.1.9)
- S-Adenosyl-L-methionine + Thiol <=> S-Adenosyl-homocysteine + H+ + Methyl-thioethers (rxn39285)
- 3-phosphoadenylylsulfate + Thiol <=> Adenosine 3-5-bisphosphate + H+ + S-alkyl thiosulfate (rxn48919)
- O2 + 2 Thiol + L-cysteinyl-[sulfatase] <=> H2O + H+ + H2S + an organic disulfide + 3-oxo-L-alanyl-[sulfatase] (rxn53087)